MNXR183121: reaction in the MetaNetX namespace

Reaction: GDP (MNXM1103285) + V3Fuc,III3Fuc-nLc6Cer (MNXM13386) = GDP-L-fucose (MNXM1106004) + beta-D-Gal-(1->4)-[alpha-L-Fuc-(1->3)]-beta-D-GlcNAc-(1->3)-beta-D-Gal-(1->4)-beta-D-GlcNAc-(1->3)-beta-D-Gal-(1->4)-beta-D-Glc-(1<->1')-Cer (MNXM7896)
Not balanced or not checked.
Compounds:
- GDP (MNXM1103285; chebi:58189), C10H12N5O11P2, charge -3, SMILES NC1=NC2=C(N=CN2[C@@H]2O[C@H](COP(=O)([O-])OP(=O)([O-])[O-])[C@@H](O)[C@H]2O)C(=O)N1
- V3Fuc,III3Fuc-nLc6Cer (MNXM13386; keggG:G00090)
- GDP-L-fucose (MNXM1106004; seedM:cpd00272), C16H23N5O15P2, charge -2, SMILES C[C@@H]1O[C@@H](OP(=O)([O-])OP(=O)([O-])OC[C@H]2O[C@@H](N3C=NC4=C3N=C(N)NC4=O)[C@H](O)[C@@H]2O)[C@@H](O)[C@H](O)[C@@H]1O
- beta-D-Gal-(1->4)-[alpha-L-Fuc-(1->3)]-beta-D-GlcNAc-(1->3)-beta-D-Gal-(1->4)-beta-D-GlcNAc-(1->3)-beta-D-Gal-(1->4)-beta-D-Glc-(1<->1')-Cer (MNXM7896; chebi:90360), C50H83N3O37*2, charge 0, SMILES [*]C(=O)N[C@@H](CO[C@@H]1O[C@H](CO)[C@@H](O[C@@H]2O[C@H](CO)[C@H](O)[C@H](O[C@@H]3O[C@H](CO)[C@@H](O[C@@H]4O[C@H](CO)[C@H](O)[C@H](O[C@@H]5O[C@H](CO)[C@@H](O[C@@H]6O[C@H](CO)[C@H](O)[C@H](O)[C@H]6O)[C@H](O[C@@H]6O[C@@H](C)[C@@H](O)[C@@H](O)[C@@H]6O)[C@H]5NC(C)=O)[C@H]4O)[C@H](O)[C@H]3NC(C)=O)[C@H]2O)[C@H](O)[C@H]1O)[C@@H]([*])O

The same reaction in each source database:
- ModelSEED rxn39657: GDP-L-fucose + V3Fuc-nLc6Cer = GDP + V3Fuc,III3Fuc-nLc6Cer
